A compound

## Properties
  Formula: C14H13IN5O6S. Na
  Exact mass: 528.9529
  Mol weight: 529.24

## Classification
  Pesticides > Pesticides > Herbicides > Sulfonylurea herbicides

This compound is Iodosulfuron-methyl-sodium.
KEGG compound C18431
Also called: Iodosulfuron-methyl sodium salt

## Cross-references
  CAS: 144550-36-7
  PubChem: 124489105
